# CblR regulon

Organism: Thermococcus onnurineus NA1
Source: RegPrecise 3
Regulator type: Transcription factor
Size: 22 genes in 13 operons
Method: comparative genomics reconstruction; positions are relative to the first gene's start codon

Regulated operons:
Operon btuR
  Site: CTGGCGATTATATCCAC at -31 (score 4.4)
  btuR (TON_1529): Cob(I)alamin adenosyltransferase (EC 2.5.1.17)
Operon cbiP
  Site: ATGGAGGTTTTATCCAA at -58 (score 4.8)
  cbiP (TON_0687): Cobyrinic acid ac-diamide synthase
Operon mutB_C
  Site: CTGGACAAAATATCCAA at -87 (score 5.5)
  mutB_C (TON_1076): B12 binding domain of Methylmalonyl-CoA mutase (EC 5.4.99.2)
Operon TON_0681-TON_0682-cobZ-cobS
  Site: AAGGATAAAACATCCAA at -41 (score 4.6)
  TON_0681: hypothetical protein
  TON_0682: conserved hypothetical protein [Pyrococcus horikoshii]; COG2102: Predicted ATPases of PP-loop superfamily; IPR002761: Domain of unknown function DUF71
  cobZ (TON_0683): Predicted alpha-ribazole-5'-phosphate phosphatase CobZ (EC 3.1.3.73)
  cobS (TON_0684): Cobalamin-5-phosphate synthase
Operon btuC-btuD
  Site: GTGGACAAATAATCCAC at -21 (score 4.9)
  btuC (TON_1424): Vitamin B12 ABC transporter, permease component BtuC
  btuD (TON_1425): Vitamin B12 ABC transporter, ATPase component BtuD
Operon nrdJ
  Site: TTGGATAATTTGTCCGA at -186 (score 5.4)
  nrdJ (TON_1816): Ribonucleotide reductase of class II (coenzyme B12-dependent) (EC 1.17.4.1) @ intein-containing
Operon nrdD-nrdG
  Site: TTGGATAAATTATCCAG at -27 (score 5.8)
  nrdD (TON_1870): Ribonucleotide reductase of class III (anaerobic), large subunit (EC 1.17.4.2)
  nrdG (TON_1871): Ribonucleotide reductase of class III (anaerobic), activating protein (EC 1.97.1.4)
Operon cobT
  Site: TTGGATAAAACCTCCAT at -27 (score 4.8)
  cobT (TON_0688): Nicotinate-nucleotide--dimethylbenzimidazole phosphoribosyltransferase (EC 2.4.2.21)
Operon meaB-mceE
  Site: TTGGATAATTTGTCCGA at -26 (score 5.4)
  meaB (TON_1075): GTP-dependent assembly of methylmalonyl-CoA mutase
  mceE (TON_1074): Methylmalonyl-CoA epimerase (EC 5.1.99.1)
Operon btuF
  Sites: ATGGCCAAAATATCCAA at -73 (score 5); ATGGACAAATAATCCAG at -26 (score 5.3)
  btuF (TON_0546): Vitamin B12 ABC transporter, B12-binding component BtuF
Operon TGAM_0543-cbiB-cobD
  Site: TTGGATGTTTTATCCTT at -18 (score 4.6)
  TGAM_0543 (TON_0680): Uracil-DNA glycosylase superfamily protein
  cbiB (TON_0679): Adenosylcobinamide-phosphate synthase
  cobD (TON_0678): L-threonine 3-O-phosphate decarboxylase (EC 4.1.1.81)
Operon mutB_N
  Site: CTGGACAATATATCCAA at -88 (score 5.5)
  mutB_N (TON_1110): Methylmalonyl-CoA mutase (EC 5.4.99.2), alpha subunit, N-terminal
Operon TON_1664-sucD
  Site: GCGGATAAAATATCCAA at -29 (score 5.1)
  TON_1664: anion transporter
  sucD (TON_1665): Archaeal succinyl-CoA ligase [ADP-forming] alpha chain (EC 6.2.1.5)

Biological process: Cobalamin biosynthesis
Regulog: CblR - Thermococcales
